MNXR193325: enoyl-[acyl-carrier-protein] reductase (NADPH, Si-specific)

Reaction: a (2E)-4-methylpent-2-enoyl-[acp] (MNXM1133897) + H(+) (MNXM1) + NADPH (MNXM738702) = a 5-methylhexanoyl-[acp] (MNXM1133898) + NADP(+) (MNXM5)
Mass and charge balanced.
EC numbers: 1.3.1.10 (enoyl-[acyl-carrier-protein] reductase (NADPH, Si-specific)); 1.3.1.104 (enoyl-[acyl-carrier-protein] reductase); 1.3.1.39 (enoyl-[acyl-carrier-protein] reductase (NADPH, Re-specific))

The same reaction in each source database:
- MetaCyc RXN-21679: a 5-methylhexanoyl-[acp] + NADP+ <= a (2E)-4-methylpent-2-enoyl-[acp] + NADPH + H+
